Organism: Arabidopsis thaliana
Source: iPTMnet
Note: the organism is that of the substrates

Substrates (phosphorylation sites) (1):
- BSU1 (Serine/threonine protein phosphatase family protein): S395 (PRO); S444 (PRO); S764 (PRO); PMID 21855796

Enzyme: PR:000028337
